Platelet activation, Increased
Key event 1914, AOP-Wiki

Level of organisation: Cellular
Upstream events: Release, Cytokine
Downstream events: Platelet-neutrophil interactions, Increased

Part of:
- Endothelial cell dysfunction leading to thromboinflammation (AOP 412, as key event)